RASA1 (Homo sapiens): relations recorded in Comparative Toxicogenomics Database
This database curates links between chemicals and genes. Its gene-to-gene pairs are inferred by rule, often only because both genes are linked to the same chemical, so the cited papers may not show a direct effect.

RASA1 controls consumption of GTP [PMID 28154176].
RASA1 has its expression controlled by INS [PMID 28628672].
RASA1 has its state changed by AQP7 [PMID 11972053, 32406909]; AQP9 [PMID 11972053, 19341753, 32406909]; AS3MT [PMID 28537708, 32406909]; CTSL [PMID 23968587, 32406909]; GSTO1 [PMID 16930657, 32406909]; PNP [PMID 12928150, 19248796, 32406909]; SLCO1B1 [PMID 16479312, 32406909].
RASA1 is affected by (+)-taxifolin [PMID 17541156]; 17beta-estradiol [PMID 19264808]; 3-isobutyl-1-methyl-7H-xanthine [PMID 28628672]; Arsenic [PMID 21291286]; Bisphenol B [PMID 34186270]; Copper [PMID 24690739]; Lactic Acid [PMID 30851411]; N(alpha)-methyl-L-tryptophan [PMID 31054353]; S-(1,2-dichlorovinyl)-L-cysteine [PMID 35811015]; aflatoxin B1 [PMID 27153756]; all-trans-retinoic acid [PMID 33167477]; aristolochic acid A [PMID 33212167]; arsenite(3-) [PMID 32406909]; benzo[a]pyrene [PMID 20106945, 21632981]; benzo[a]pyrene diol epoxide I [PMID 19150397, 20382639]; bisphenol A [PMID 31601247, 34186270]; bisphenol F [PMID 28628672, 34186270]; cadmium atom [PMID 35301059]; caffeine [PMID 35688186]; carbamazepine [PMID 24752500]; cisplatin [PMID 27392435]; cobalt dichloride [PMID 19320972]; coumestrol [PMID 19167446]; crocidolite asbestos [PMID 29279043, 29523930]; dexamethasone [PMID 15608142, 28628672].
RASA1 is affected by diclofenac [PMID 24752500]; disulfiram [PMID 24690739]; folic acid [PMID 16361273]; fulvestrant [PMID 31601247]; indometacin [PMID 28628672]; irinotecan [PMID 18927307]; ivermectin [PMID 32959892]; lipopolysaccharide [PMID 35811015]; paracetamol [PMID 22230336]; potassium chromate [PMID 22714537]; quercetin [PMID 21632981]; rofecoxib [PMID 17070997]; sodium arsenite [PMID 12016162]; sunitinib [PMID 31533062]; tamoxifen [PMID 14699072]; temozolomide [PMID 31758290]; testosterone [PMID 33359661]; valproic acid [PMID 25979313].
RASA1 is in a complex with G3BP1.